ferredoxin--quinone oxidoreductase (H(+)-translocating)
Rhea reaction RHEA:67632

Enzyme classification: EC 7.1.1.10, ferredoxin--quinone oxidoreductase (H(+)-translocating)
Equation: a plastoquinone + 2 reduced [2Fe-2S]-[ferredoxin] + 6 H(+)(in) = a plastoquinol + 2 oxidized [2Fe-2S]-[ferredoxin] + 4 H(+)(out)
Left side:
- a plastoquinone: POLYMER:9562; formula C8H8O2(C5H8)n, charge (0)(0)n; polymer of CHEBI:17757
- 2 x reduced [2Fe-2S]-[ferredoxin]: GENERIC:10001; reactive part [2Fe-2S](1+) (CHEBI:33738)
- 6 x H(+) [hydron] (inside): CHEBI:15378; formula H, charge 1; SMILES [H+]
Right side:
- a plastoquinol: POLYMER:9561; formula C8H10O2(C5H8)n, charge (0)(0)n; polymer of CHEBI:62192
- 2 x oxidized [2Fe-2S]-[ferredoxin]: GENERIC:10000; reactive part [2Fe-2S](2+) (CHEBI:33737)
- 4 x H(+) [hydron] (outside): CHEBI:15378; formula H, charge 1; SMILES [H+]
Status: approved, transport across a membrane, chemically balanced.

Literature: PMID:24225949, PMID:16844076, PMID:30742075, PMID:30573545, PMID:32060291, PMID:26735062, PMID:21880717, PMID:25564967
